EC 2.3.1.50: serine C-palmitoyltransferase (BRENDA) (part 3 of 5)

Raman, M.C.; Johnson, K.A.; Yard, B.A.; Lowther, J.; Carter, L.G.; Naismith, J.H.; Campopiano, D.J. The external aldimine form of serine palmitoyltransferase: structural, kinetic, and spectroscopic analysis of the wild-type enzyme and HSAN1 mutant mimics (2009), J. Biol. Chem., 284, 17328-17339.
Organisms: Homo sapiens, Sphingomonas paucimobilis, Sphingomonas paucimobilis EY2395
Protein: spt (Q93UV0) [Sphingomonas paucimobilis, Sphingomonas paucimobilis EY2395]
Reaction and mechanism: palmitoyl-CoA + L-serine = CoA + 3-dehydro-D-sphinganine + CO2 (the enzyme forms an external aldimine intermediate, as well as dunathan and quinoid intermediates, and followed by external beta-keto acid intermediate, and finally product quinoid and product external aldimine intermediates, reaction cycle, overview) [Sphingomonas paucimobilis]; palmitoyl-CoA + L-serine = CoA + 3-dehydro-D-sphinganine + CO2 (the enzyme forms an external aldimine intermediate, as well as dunathan and quinoid intermediates, followed by external beta-keto acid intermediate, and finally product quinoid and product external aldimine intermediates, reaction cycle, overview) [Homo sapiens]
Natural substrates and products: palmitoyl-CoA + L-serine -> CoA + 3-dehydro-D-sphinganine + CO2 [Homo sapiens, Sphingomonas paucimobilis, Sphingomonas paucimobilis EY2395]
Cofactors: pyridoxal 5'-phosphate (dependent on) [Homo sapiens]; pyridoxal 5'-phosphate (dependent on, bound at the active site at the dimer interface) [Sphingomonas paucimobilis]
KM: 0.019 mM for palmitoyl-CoA (pH 7.5, 37°C, recombinant mutant N100W) [Sphingomonas paucimobilis]; 0.031 mM for palmitoyl-CoA (pH 7.5, 37°C, recombinant mutant N100Y) [Sphingomonas paucimobilis]; 0.031 mM for palmitoyl-CoA (pH 7.5, 37°C, recombinant mutant R378N) [Sphingomonas paucimobilis]; 0.035 mM for palmitoyl-CoA (pH 7.5, 37°C, recombinant wild-type enzyme) [Sphingomonas paucimobilis]; 0.039 mM for palmitoyl-CoA (pH 7.5, 37°C, recombinant mutant R378A) [Sphingomonas paucimobilis]; 0.06 mM for palmitoyl-CoA (pH 7.5, 37°C, recombinant mutant N100C) [Sphingomonas paucimobilis]; 1.4 mM for L-serine (pH 7.5, 37°C, recombinant wild-type enzyme) [Sphingomonas paucimobilis]; 1.6 mM for L-serine (pH 7.5, 37°C, recombinant mutant N100W) [Sphingomonas paucimobilis]; 2.4 mM for L-serine (pH 7.5, 37°C, recombinant mutant R378N) [Sphingomonas paucimobilis]; 2.5 mM for L-serine (pH 7.5, 37°C, recombinant mutant N100Y) [Sphingomonas paucimobilis]; 3.8 mM for L-serine (pH 7.5, 37°C, recombinant mutant R378A) [Sphingomonas paucimobilis]; 7 mM for L-serine (pH 7.5, 37°C, recombinant mutant N100C) [Sphingomonas paucimobilis]
kcat: 0.005 s-1 for L-serine (recombinant mutant N100Y) [Sphingomonas paucimobilis]; 0.005 s-1 for palmitoyl-CoA (recombinant mutant N100Y) [Sphingomonas paucimobilis]; 0.009 s-1 for L-serine (recombinant mutant N100W) [Sphingomonas paucimobilis]; 0.009 s-1 for palmitoyl-CoA (recombinant mutant N100W) [Sphingomonas paucimobilis]; 0.033 s-1 for L-serine (recombinant mutant R378N) [Sphingomonas paucimobilis]; 0.033 s-1 for palmitoyl-CoA (recombinant mutant R378N) [Sphingomonas paucimobilis]; 0.078 s-1 for L-serine (recombinant mutant R378A) [Sphingomonas paucimobilis]; 0.078 s-1 for palmitoyl-CoA (recombinant mutant R378A) [Sphingomonas paucimobilis]; 0.25 s-1 for L-serine (recombinant mutant N100C) [Sphingomonas paucimobilis]; 0.25 s-1 for palmitoyl-CoA (recombinant mutant N100C) [Sphingomonas paucimobilis]; 1.15 s-1 for L-serine (recombinant wild-type enzyme) [Sphingomonas paucimobilis]; 1.15 s-1 for palmitoyl-CoA (recombinant wild-type enzyme) [Sphingomonas paucimobilis]
kcat/KM: 0.002 mM-1 s-1 for L-serine (pH 7.5, 37°C, recombinant mutant N100Y) [Sphingomonas paucimobilis]; 0.006 mM-1 s-1 for L-serine (pH 7.5, 37°C, recombinant mutant N100W) [Sphingomonas paucimobilis]; 0.014 mM-1 s-1 for L-serine (pH 7.5, 37°C, recombinant mutant R378N) [Sphingomonas paucimobilis]; 0.021 mM-1 s-1 for L-serine (pH 7.5, 37°C, recombinant mutant R378A) [Sphingomonas paucimobilis]; 0.036 mM-1 s-1 for L-serine (pH 7.5, 37°C, recombinant mutant N100C) [Sphingomonas paucimobilis]; 0.821 mM-1 s-1 for L-serine (pH 7.5, 37°C, recombinant wild-type enzyme) [Sphingomonas paucimobilis]
Function: malfunction (mutations in human SPT cause hereditary sensory autonomic neuropathy type 1, HSAN1, a disease characterized by loss of feeling in extremities and severe pain) [Homo sapiens]; metabolism (SPT catalyzes the first and rate-limiting step of the sphingolipid biosynthetic pathway) [Homo sapiens]
Localisation: membrane (bound) [Homo sapiens, Sphingomonas paucimobilis]
Variants: N100C (site-directed mutagenesis, the mutation mimics the wild-type human enzyme and is fully active, crystal structure analysis) [Sphingomonas paucimobilis]; N100W (site-directed mutagenesis, the mutation mimics the mutation in the human enzyme causing hereditary sensory autonomic neuropathy type 1, the mutant shows reduced activity compared to the wild-type enzyme. The mutation affects the chemistry of the pyridoxal 5'-phosphate, crystal structure analysis) [Sphingomonas paucimobilis]; N100Y (site-directed mutagenesis, N100Y is less able to stabilize a quinonoid intermediate, the mutation mimics the mutation in the human enzyme causing hereditary sensory autonomic neuropathy type 1, the mutant shows reduced activity compared to the wild-type enzyme. The mutation affects the chemistry of the pyridoxal 5'-phosphate. The L-Ser external aldimine structure N100Y reveals significant differences that hinder the movement of a catalytically important Arg378 residue into the active site, crystal structure analysis) [Sphingomonas paucimobilis]; R378A (site-directed mutagenesis, crystal structure analysis, the mutant is less able to stabilize a quinonoid intermediate) [Sphingomonas paucimobilis]; R378N (site-directed mutagenesis, crystal structure analysis) [Sphingomonas paucimobilis]
Subunits: heterodimer (structure comparison with the SPT from Sphingomonas paucimobilis, overview) [Homo sapiens]; homodimer (structure comparison with the human SPT, overview) [Sphingomonas paucimobilis]
pH optimum: 7.5 (assay at) [Sphingomonas paucimobilis]
Temperature optimum: 37 °C (assay at) [Sphingomonas paucimobilis]
Crystal structure: purified His-tagged recombinant wild-type and mutant enzymes in complex with cofactor and substrates, wild-type enzyme from 10 mM Tris, pH 7.5, 150 mM NaCl, and 0.025 mM or 0.250 mM pyridoxal 5'-phosphate, different conditions for the mutants, overview. Mass spectroscopic structure analysis, overview [Sphingomonas paucimobilis]
Cloning: recombinant expression of His-tagged wild-type and mutant enzymes in Escherichia coli strain BL21(DE3) [Sphingomonas paucimobilis]
Purification: recombinant His-tagged wild-type and mutant enzymes from Escherichia coli strain BL21(DE3) by nickel affinity chromatography and gel filtration [Sphingomonas paucimobilis]
Names used: serine palmitoyltransferase [Homo sapiens, Sphingomonas paucimobilis]; SPT [Homo sapiens, Sphingomonas paucimobilis]

Hornemann, T.; Penno, A.; Ruetti, M.F.; Ernst, D.; Kivrak-Pfiffner, F.; Rohrer, L.; von Eckardstein, A. The SPTLC3 subunit of serine palmitoyltransferase generates short chain sphingoid bases (2009), J. Biol. Chem., 284, 26322-26330.
Organisms: Homo sapiens
Protein: SPT contains subunits SPTLC1-SPTLC3
Natural substrates and products: myristoyl-CoA + L-serine -> CoA + ? + CO2 (recombinant SPTLC3 subunit in HEK-293 cells); palmitoyl-CoA + L-serine -> CoA + 3-dehydro-D-sphinganine + CO2
Substrates and products: myristoyl-CoA + L-serine -> CoA + ? + CO2
Cofactors: pyridoxal 5'-phosphate (all subunits contain a pyridoxal 5'-phosphate consensus motif sequence)
Metals and ions: Mn2+
KM: kinetics of the recombinant SPTLC3 subunit in HEK-293 cells, overview; 0.03 mM for myristoyl-CoA (pH 8.0, 37°C, recombinant SPTLC3); 0.04 mM for palmitoyl-CoA (pH 8.0, 37°C, recombinant SPTLC3)
Function: metabolism (SPT catalyzes the rate-limiting step in the de novo synthesis of sphingolipids, subunit SPTLC3 generates C16-sphingoid bases, and sphingolipids with a C16 backbone constitute a significant proportion of human plasma sphingolipids)
pH optimum: 8 (assay at)
Temperature optimum: 37 °C (assay at)
Cloning: overexpression of SPTLC3 in HEK-293 cells leads to the formation of two new sphingoid base metabolites, namely C16-sphinganine and C16-sphingosine. SPTLC3-expressing cells have higher in vitro SPT activities with lauryl- and myristoyl-CoA than SPTLC2-expressing cells, and SPTLC3 mRNA expression levels correlate closely with the C16-sphinganine synthesis rates in various human and murine cell lines. Quantitative reverse transcription--PCR analysis
Names used: serine palmitoyltransferase; SPT

Ruetti, M.F.; Richard, S.; Penno, A.; von Eckardstein, A.; Hornemann, T. An improved method to determine serine palmitoyltransferase activity (2009), J. Lipid Res., 50, 1237-1244.
Organisms: Homo sapiens
Natural substrates and products: palmitoyl-CoA + L-serine -> CoA + 3-dehydro-D-sphinganine + CO2 (first and rate-limiting step in the de novo synthesis of sphingolipids)
Substrates and products: assay optimization measuring radio-labeled L-serine incorporation into 3-oxodihydrosphingosine in microsomes or crude cell lysate, usage of an nonradioactive HPLC-based detection protocol, overview; palmitoyl-CoA + L-serine -> CoA + 3-dehydro-D-sphinganine + CO2
Metals and ions: Mg2+
Inhibitors (-): no inhibition by sucrose monolaurate; palmitoyl-CoA (causes substrate inhibition at higher concentrations)
KM: Michaelis-Menten kinetics; 1.2 mM for L-serine (pH 8.0, 37°C, microsomes)
Specific activity: 0.0000465 µmol/min/mg (activity in microsomes)
Function: metabolism (SPT catalyzes the first and rate-limiting step in the de novo synthesis of sphingolipids)
Localisation: microsome
pH optimum: 8 (assay at)
Temperature optimum: 37 °C (assay at)
Names used: serine palmitoyltransferase; SPT

Momin, A.A.; Park, H.; Allegood, J.C.; Leipelt, M.; Kelly, S.L.; Merrill, A.H.; Hanada, K. Characterization of mutant serine palmitoyltransferase 1 in LY-B cells (2009), Lipids, 44, 725-732.
Organisms: Cricetulus griseus
Protein: two subunits of SPT, Sptlc1 and Sptlc2, i.e. LCB1 and LCB2 or SPT1 and SPT2
Substrates and products: palmitoyl-CoA + L-serine -> CoA + 3-dehydro-D-sphinganine + CO2
Source tissue: CHO-K1 cell; CHO-LY-B cell (the cell shows very low enzyme activity due to deficiency of subunit LCB1)
Variants: R246G (naturally occuring mutation, comparison of de novo sphingolipid biosynthesis in wild-type LY-B cells and in LY-B cells expressing long-chain base subunit 1, LCB1, LC-ESI-MS/MS mass spectrometric analysis, overview)
Subunits: homology modelling of the R246G mutant SPT1
Cloning: stable expression of LCB1 and R246G mutant SPT in enzyme-deficient hamster LY-B ovary cells restores SPT activity, DNA and amino acid sequence determination and analysis of the recombinantly expressed R246G mutant enzyme
Names used: serine palmitoyltransferase 1; SPT

Takahashi, Y.; Berberich, T.; Kanzaki, H.; Matsumura, H.; Saitoh, H.; Kusano, T.; Terauchi, R. Serine palmitoyltransferase, the first step enzyme in sphingolipid biosynthesis, is involved in nonhost resistance (2009), Mol. Plant Microbe Interact., 22, 31-38.
Organisms: Nicotiana benthamiana
Protein: B3Y000, B3Y9H2 (B3Y000: subunit LCB2; two genes encoding the LCB2 and LCB1 subunits of the enzyme; B3Y9H2: subunit LCB1 fragment; two genes encoding the LCB2 and LCB1 subunits of the enzyme)
Cofactors: pyridoxal 5'-phosphate (the pyridoxal 5'-phosphate binding site is required for the LCB2 gene cell death inducing function)
Inhibitors (-): myriocin (inhibits the enzyme and inhibits defense response against a nonhost pathogen; inhibits the enzyme and inhibits defense response against a nonhost pathogen)
Function: physiological function (the enzyme is required for resistance against pathogen Pseudomonas cichorii. The gene for the LCB2 subunit of SPT is a potent inducer of hypersensitive response-like cell death involving pyridoxal 5'-phosphate)
Expression: up-regulated (Pseudomonas cichorii infection induces expression of subunit LCB2)
Variants: reduced sphingolipid synthesis resulting from suppression of NbLCB2 expression interferes with normal leaf morphogenesis. NbLCB2 overexpression causes a cell death phenotype in Nicotiana benthamiana leaves. Downregulation of the genes encoding for the enzyme subunits compromises pathogen resistance against Pseudomonas cichorii; the phenotype of NbLCB1-silenced plants is almost the same as the control except for a slight downward curling of leaf edges in NbLCB1-silenced plants. Downregulation of the genes encoding for the enzyme subunits compromises pathogen resistance against Pseudomonas cichorii
Cloning: subunit LCB1, DNA and amino acid sequence determination and analysis; subunit LCB2
Names used: serine palmitoyltransferase; SPT

Gan, Y.; Zhang, L.; Zhang, Z.; Dong, S.; Li, J.; Wang, Y.; Zheng, X. The LCB2 subunit of the sphingolip biosynthesis enzyme serine palmitoyltransferase can function as an attenuator of the hypersensitive response and Bax-induced cell death (2009), New Phytol., 181, 127-146.
Organisms: Arabidopsis thaliana, Brassica rapa subsp. oleifera
Protein: LCB1 (Q94IB8), LCB2a (Q9LSZ9) (LCB1 (Q94IB8): LCB1; LCB2a (Q9LSZ9): LCB2) [Arabidopsis thaliana]; LCB1 (B5LED9) (LCB2; ssp. chinensis) [Brassica rapa subsp. oleifera]
Natural substrates and products: the LCB2 subunit of the sphingolipid biosynthesis enzyme SPT can function as an attenuator of the hypersensitive response and Bax-induced cell death, overview [Brassica rapa subsp. oleifera]
Cofactors: pyridoxal 5'-phosphate (subunit LCB2 possesses a binding site) [Brassica rapa subsp. oleifera]
Inhibitors (-): myriocin (a potent inhibitor of SPT, that has no effect on Bax-induced programmed cell death) [Brassica rapa subsp. oleifera]
Function: physiological function (the LCB2 subunit of the sphingolipid biosynthesis enzyme SPT can function as an attenuator of the hypersensitive response and Bax-induced cell death, not involved in the dominant-negative effect that results from BcLCB2 overexpression, overview) [Brassica rapa subsp. oleifera]
Expression: up-regulated (LCB2 is upregulated during hypersensitive cell death nduced by the Phytophthora boehmeriae elicitor PB90) [Brassica rapa subsp. oleifera]
Localisation: microsome [Arabidopsis thaliana, Brassica rapa subsp. oleifera]
Source tissue: flower (expression of LCB1) [Arabidopsis thaliana]; flower (expression of LCB2) [Arabidopsis thaliana, Brassica rapa subsp. oleifera]; leaf (young, expression of LCB1) [Arabidopsis thaliana]; leaf (young, expression of LCB2) [Arabidopsis thaliana, Brassica rapa subsp. oleifera]; AtLCB1 is expressed ubiquitously in all organs of Arabidopsis thaliana examined, but the transcript level is higher in flowers and stems than in leaves and roots [Arabidopsis thaliana]; AtLCB2 is expressed ubiquitously in all organs of Arabidopsis thaliana examined, but the transcript level is higher in flowers and stems than in leaves and roots [Arabidopsis thaliana]; BcLCB2 expression is detected by RT-PCR in all nonheading Chinese cabbage organs [Brassica rapa subsp. oleifera]; root (expression of LCB1) [Arabidopsis thaliana]; root (expression of LCB2) [Arabidopsis thaliana, Brassica rapa subsp. oleifera]; stem (expression of LCB1) [Arabidopsis thaliana]; stem (expression of LCB2) [Arabidopsis thaliana, Brassica rapa subsp. oleifera]
Variants: K311E (construction of mutant BcLCB2DELTAK311E that shows reduced activity compared to the wild-type enzyme) [Brassica rapa subsp. oleifera]; construction of an inactive pyridoxal 5'-phosphate binding site deletion mutant BcLCB2DELTA307-314. Overexpression of BcLCB2 in Nicotiana tabacum cv. Xanthi leaves suppresses the hypersensitive cell death initiated by elicitors and PB90-triggered H2O2 accumulation, while NbLCB2 silencing in Nicotiana benthamiana enhances elicitor-triggered hypersensitive cell death. BcLCB2 overexpression suppresses Bax- and oxidant stress-triggered yeast cell death. Reactive oxygen species accumulation induced by Bax is compromised in BcLCB2-overexpressing Saccharomyces cerevisiae strain W303 cells, detailed overview [Brassica rapa subsp. oleifera]
Subunits: dimer (the enzyme is formed by two subunits, LCB1 and LCB2, i.e. long-chain base 1 and 2) [Arabidopsis thaliana, Brassica rapa subsp. oleifera]
Cloning: LCB2 cloning by ESTs, DNA and amino acid sequence determination and analysis, LCB2 expression analysis and phylogenetic analysis, overexpression of subunit LCB2 in Saccharomyces cerevisiae strain W303, transient overexpression in Nicotiana tabacum leaves via Agrobacterium tumefaciens strain GV2260-mediated transfection. BcLCB2 encodes a bona fide LCB2 subunit and the SPT activity in yeast results from co-expression of the BcLCB1 and BcLCB2 subunits [Brassica rapa subsp. oleifera]; subunits LCB1 and LCB2 expression analysis [Arabidopsis thaliana]
Names used: serine palmitoyltransferase [Arabidopsis thaliana, Brassica rapa subsp. oleifera]; SPT [Arabidopsis thaliana, Brassica rapa subsp. oleifera]

Han, G.; Gupta, S.D.; Gable, K.; Niranjanakumari, S.; Moitra, P.; Eichler, F.; Brown, R.H.; Harmon, J.M.; Dunn, T.M. Identification of small subunits of mammalian serine palmitoyltransferase that confer distinct acyl-CoA substrate specificities (2009), Proc. Natl. Acad. Sci. USA, 106, 8186-8191.
Organisms: Homo sapiens
Protein: 4 distinct SPT isozymes
Natural substrates and products: palmitoyl-CoA + L-serine -> CoA + 3-dehydro-D-sphinganine + CO2
Substrates and products: acyl-CoA + L-serine -> CoA + ?; ability of the ssSPT subunits to modulate the chain lengths of LCBs in mammalian cells
Cofactors: pyridoxal 5'-phosphate
Function: metabolism (SPT catalyzes the first committed step in sphingolipid biosynthesis)
Subunits: heterotrimer (SPT is a heterodimer of 2 highly-related subunits, LCB1 and LCB2, existing in two isozyme forms LCB2a and LCB2b, associated with a third small activating subunit, either protein ssSPTa and protein ssSPTb, the proteins have a conserved hydrophobic central domain, reside in the membrane and interact with both hLCB1 and hLCB2 subunits, overview,protein ssSPTa and protein ssSPTb are required for maximal enzyme activity. SPT subunit interaction analysis, overview)
pH optimum: 8.1 (assay at)
Temperature optimum: 37 °C (assay at)
Cloning: ssSPTa and ssSPTb, DNA and amino acid sequence determination and analysis. Transient functional overexpression of ssSPTb-containing isozymes in CHO LyB cells increasing C20-long-chain bases. Expression of the human enzyme subunits in the lcb1DELTAlcb2DELTA double mutant Saccharomyces cerevisiae cells in various combinations constituting enzyme activity, overview. Expression in CHO LyB cells lacking endogenous SPT activity
Names used: serine palmitoyltransferase; SPT

Rotthier, A.; Auer-Grumbach, M.; Janssens, K.; Baets, J.; Penno, A.; Almeida-Souza, L.; Van Hoof, K.; Jacobs, A.; De Vriendt, E.; Schlotter-Weigel, B.; Loescher, W.; Vondracek, P.; Seeman, P.; De Jonghe, P.; Van Dijck, P.; Jordanova, A.; Hornemann, T.; Timmerman, V. Mutations in the SPTLC2 subunit of serine palmitoyltransferase cause hereditary sensory and autonomic neuropathy type I (2010), Am. J. Hum. Genet., 87, 513-522.
Organisms: Homo sapiens
Protein: SPTLC2 (O15270), SPTLC3 (Q9NUV7) (subunit 2 and 3)
Substrates and products: L-serine + palmitoyl-CoA -> CoA + 3-dehydro-D-sphinganine + CO2
Inhibitors (-): myriocin
Variants: G382V (subunit 2, activity affected, naturally occuring mutation, hereditary sensory and autonomic neuropathy type I, expression in HEK293 cells increases concentration of neurotoxic 1-deoxysphinganine); I504F (subunit 2, activity affected, naturally occuring mutation, hereditary sensory and autonomic neuropathy type I, expression in HEK293 cells increases concentration of neurotoxic 1-deoxysphinganine); V359M (subunit 2, activity affected, naturally occuring mutation, hereditary sensory and autonomic neuropathy type I, expression in HEK293 cells increases concentration of neurotoxic 1-deoxysphinganine)
Cloning: subunit 2 expressed in HEK293 cells
Names used: serine palmitoyltransferase

Altura, B.M.; Shah, N.C.; Li, Z.; Jiang, X.C.; Perez-Albela, J.L.; Altura, B.T. Magnesium deficiency upregulates serine palmitoyl transferase (SPT 1 and SPT 2) in cardiovascular tissues: relationship to serum ionized Mg and cytochrome c (2010), Am. J. Physiol. Heart Circ. Physiol., 299, H932-H938.
Organisms: Rattus norvegicus
Expression: up-regulated (short-term Mg deficiency results in an upregulation of major subunit 1 and 2 in cardiovascular tissues)
Names used: serine palmitoyl transferase

Raman, M.C.; Johnson, K.A.; Clarke, D.J.; Naismith, J.H.; Campopiano, D.J. The serine palmitoyltransferase from Sphingomonas wittichii RW1: An interesting link to an unusual acyl carrier protein (2010), Biopolymers, 93, 811-822.
Organisms: Rhizorhabdus wittichii
Substrates and products: palmitoyl-CoA + L-serine -> 3-dehydrosphinganine + CoA + CO2; stearoyl-CoA + L-serine -> (2S)-2-amino-1-hydroxyicosan-3-one + CoA + CO2
Cofactors: pyridoxal 5'-phosphate
KM: 0.0129 mM for stearoyl-CoA (pH not specified in the publication, temperature not specified in the publication); 0.0234 mM for palmitoyl-CoA (pH not specified in the publication, temperature not specified in the publication); 0.78 mM for L-serine (pH not specified in the publication, temperature not specified in the publication)
kcat: 0.0687 s-1 for palmitoyl-CoA (pH not specified in the publication, temperature not specified in the publication); 0.083 s-1 for stearoyl-CoA (pH not specified in the publication, temperature not specified in the publication)
kcat/KM: 0.0881 mM-1 s-1 for L-serine (pH not specified in the publication, temperature not specified in the publication); 2.936 mM-1 s-1 for palmitoyl-CoA (pH not specified in the publication, temperature not specified in the publication); 6.416 mM-1 s-1 for stearoyl-CoA (pH not specified in the publication, temperature not specified in the publication)
Subunits: dimer (2 * 42000, SDS-PAGE, gel filtration)
Molecular weight: 42000 Da (2 * 42000, SDS-PAGE, gel filtration)
Crystal structure: pH 7.5, 30% PEG monomethylether 2000
Cloning: His-tagged protein expressed in Escherichia coli BL21(DE3)
Purification: immobilized metal ion affinity chromatography
Names used: serine palmitoyltransferase

Lowther, J.; Charmier, G.; Raman, M.C.; Ikushiro, H.; Hayashi, H.; Campopiano, D.J. Role of a conserved arginine residue during catalysis in serine palmitoyltransferase (2011), FEBS Lett., 585, 1729-1734.
Organisms: Rhizorhabdus wittichii
Substrates and products: palmitoyl-CoA + L-serine -> 3-dehydrosphinganine + CoA + CO2
Cofactors: pyridoxal 5'-phosphate
Variants: R370A (strictly conserved in all prokaryotic enzymes and the Icb2 subunit of eukaryotic enzymes, no catalytic activity); R370K (strictly conserved in all prokaryotic enzymes and the Icb2 subunit of eukaryotic enzymes, 3% catalytic activity of wild type enzyme)
Names used: serine palmitoyltransferase

Rotthier, A.; Penno, A.; Rautenstrauss, B.; Auer-Grumbach, M.; Stettner, G.M.; Asselbergh, B.; Van Hoof, K.; Sticht, H.; Levy, N.; Timmerman, V.; Hornemann, T.; Janssens, K. Characterization of two mutations in the SPTLC1 subunit of serine palmitoyltransferase associated with hereditary sensory and autonomic neuropathy type I (2011), Hum. Mutat., 32, E2211-E2225.
Organisms: Homo sapiens
Protein: SPTLC1 (O15269)
Function: malfunction (mutations in the SPTLC1 subunit associated with hereditary sensory and autonomic neuropathy type I)
Variants: A352V (subunit 1, naturally occuring mutation, reduced activity in cells expressing mutant protein); C133W (subunit 1, naturally occuring mutation, reduced activity in cells expressing mutant protein); S331F (subunit 1, naturally occuring mutation, reduced activity in cells expressing mutant protein, accumulation of 1-deoxysphingoid bases in HEK293T cells expressing mutant protein)
Cloning: expressed in HEK293T cells
Names used: serine palmitoyltransferase

Gable, K.; Gupta, S.D.; Han, G.; Niranjanakumari, S.; Harmon, J.M.; Dunn, T.M. A disease-causing mutation in the active site of serine palmitoyltransferase causes catalytic promiscuity (2010), J. Biol. Chem., 285, 22846-22852.
Organisms: Homo sapiens
Substrates and products: L-alanine + palmitoyl-CoA -> CoA + (2S)-2-aminooctadecan-3-one + CO2; L-alanine + stearoyl-CoA -> CoA + (2S)-2-aminoicosan-3-one + CO2; L-serine + palmitoyl-CoA -> CoA + 3-dehydro-D-sphinganine + CO2; L-serine + stearoyl-CoA -> CoA + (2S)-2-amino-1-hydroxyicosan-3-one + CO2
Inhibitors (-): L-alanine (inhibition of serine utilization)
Ki: 2 mM for L-alanine (wild type protein, substrate serine, pH and temperature not specified in the publication); 5 mM for L-alanine (C133W mutant protein, substrate serine, pH and temperature not specified in the publication)
KM: for L-alanine (wild-type enzyme does not utilize alanine efficiently); 0.75 mM for L-serine (wild type protein, pH not specified in the publication, temperature not specified in the publication); 1.4 mM for L-serine (C133W mutant protein, pH not specified in the publication, temperature not specified in the publication); 9.6 mM for L-alanine (C133W mutant protein, pH not specified in the publication, temperature not specified in the publication)
Specific activity: 0.00011 µmol/min/mg (substrate alanine, C133W mutant protein, pH not specified in the publication, temperature not specified in the publication); 0.000275 µmol/min/mg (substrate serine, C133W mutant protein, pH not specified in the publication, temperature not specified in the publication); 0.00135 µmol/min/mg (substrate serine, wild type protein, pH not specified in the publication, temperature not specified in the publication)
Localisation: microsome
Variants: C133W (subunit 1, naturally occuring mutation, causing sensory neurophaty type 1, forms stable inactive heterodimers with subunit 2, forms heterotrimers with subunit 2 and subunit 3 with 10-20% of wild-type activity, heterotrimers expressed in yeast synthesize also C18-1-deoxyshinganine and expressed in mammalian cells synthesize also C18-1-deoxyshinganine and C20-1-deoxyshinganine, mutant heterotrimeric enzymes are active in yeast and mammalian cells and have an enhanced ability to condense alanine with acyl-CoA)
Cloning: expressed in yeast and mammalian cells, a triple fusion protein of the three subunits expressed in yeast and mammalian cells
Names used: serine palmitoyltransferase

Lowther, J.; Yard, B.A.; Johnson, K.A.; Carter, L.G.; Bhat, V.T.; Raman, M.C.; Clarke, D.J.; Ramakers, B.; McMahon, S.A.; Naismith, J.H.; Campopiano, D.J. Inhibition of the PLP-dependent enzyme serine palmitoyltransferase by cycloserine: evidence for a novel decarboxylative mechanism of inactivation (2010), Mol. Biosyst., 6, 1682-1693.
Organisms: Sphingomonas paucimobilis
Protein: spt (Q93UV0)
Substrates and products: L-serine + palmitoyl-CoA -> CoA + 3-dehydro-D-sphinganine + CO2
Cofactors: pyridoxal 5'-phosphate
Inhibitors (-): 4-amino-3-isoxazolidone (D-cycloserine and L-cycloserine are inhibitors, L-cycloserine is 14-fold more effective than D-cycloserine)
Variants: R378N (residue highly mobile, activity 40fold reduced)
Crystal structure: after incubation with L-cycloserine
Cloning: His-tagged protein expressed in Escherichia coli BL21(DE3)
Purification: immobilized metal ion affinity chromatography (Ni2+), gel filtration
Names used: serine palmitoyltransferase

Beattie, A.E.; Gupta, S.D.; Frankova, L.; Kazlauskaite, A.; Harmon, J.M.; Dunn, T.M.; Campopiano, D.J. The pyridoxal 5'-phosphate (PLP)-dependent enzyme serine palmitoyltransferase (SPT): effects of the small subunits and insights from bacterial mimics of human hLCB2a HSAN1 mutations (2013), BioMed Res. Int., 2013, 194371.
Organisms: Homo sapiens, Sphingomonas paucimobilis
Protein: SPTLC1 (O15269), SPTLC2 (O15270) (subunits hLCB1 (O15269) and hLCB2a/b (O15270)) [Homo sapiens]; spt (Q93UV0) [Sphingomonas paucimobilis]
Reaction and mechanism: palmitoyl-CoA + L-serine = CoA + 3-dehydro-D-sphinganine + CO2 (the reaction proceeds via a key carbanion/quinonoid species and an internal aldimine/PLP-bound form of the enzyme) [Sphingomonas paucimobilis, Homo sapiens]
Natural substrates and products: palmitoyl-CoA + L-serine -> CoA + 3-dehydro-D-sphinganine + CO2 [Sphingomonas paucimobilis, Homo sapiens]
Substrates and products: S-(2-oxoheptadecyl)-CoA + L-serine -> CoA + ? [Homo sapiens]
Cofactors: pyridoxal 5'-phosphate (dependent on) [Sphingomonas paucimobilis]; pyridoxal 5'-phosphate (dependent on, bound by lysine 265 residue on subunit LCB2a) [Homo sapiens]
Activators (+): small subunits of serine palmitoyltransferase (small subunits of SPT, ssSPTa and ssSPTb, increase human SPT activity by 50-100fold when coexpressed with enzyme subunits hLCB1 and hLCBa) [Homo sapiens]
KM: Michaelis-Menten kinetics of wild-type and mutant enzymes [Sphingomonas paucimobilis, Homo sapiens]; 0.0356 mM for palmitoyl-CoA (recombinant wild-type enzyme, pH 7.5, 25°C) [Sphingomonas paucimobilis]; 0.0522 mM for palmitoyl-CoA (recombinant mutant G385F, pH 7.5, 25°C) [Sphingomonas paucimobilis]; 0.128 mM for palmitoyl-CoA (recombinant mutant V246M, pH 7.5, 25°C) [Sphingomonas paucimobilis]; 1.6 mM for L-serine (recombinant wild-type enzyme, pH 7.5, 25°C) [Sphingomonas paucimobilis]; 2.5 mM for L-serine (recombinant mutant V246M, pH 7.5, 25°C) [Sphingomonas paucimobilis]; 3 mM for L-serine (recombinant mutant G385F, pH 7.5, 25°C) [Sphingomonas paucimobilis]
kcat: 0.41 s-1 for L-serine (recombinant mutant G385F, pH 7.5, 25°C) [Sphingomonas paucimobilis]; 0.41 s-1 for palmitoyl-CoA (recombinant mutant G385F, pH 7.5, 25°C) [Sphingomonas paucimobilis]; 0.44 s-1 for L-serine (recombinant mutant V246M, pH 7.5, 25°C) [Sphingomonas paucimobilis]; 0.44 s-1 for palmitoyl-CoA (recombinant mutant V246M, pH 7.5, 25°C) [Sphingomonas paucimobilis]; 1.14 s-1 for L-serine (recombinant wild-type enzyme, pH 7.5, 25°C) [Sphingomonas paucimobilis]; 1.14 s-1 for palmitoyl-CoA (recombinant wild-type enzyme, pH 7.5, 25°C) [Sphingomonas paucimobilis]
kcat/KM: 0.136 mM-1 s-1 for palmitoyl-CoA (recombinant mutant V246M, pH 7.5, 25°C) [Sphingomonas paucimobilis]; 0.176 mM-1 s-1 for L-serine (recombinant mutant V246M, pH 7.5, 25°C) [Sphingomonas paucimobilis]; 0.712 mM-1 s-1 for L-serine (recombinant wild-type enzyme, pH 7.5, 25°C) [Sphingomonas paucimobilis]; 3.437 mM-1 s-1 for L-serine (recombinant mutant G385F, pH 7.5, 25°C) [Sphingomonas paucimobilis]; 7.854 mM-1 s-1 for palmitoyl-CoA (recombinant mutant G385F, pH 7.5, 25°C) [Sphingomonas paucimobilis]; 32.02 mM-1 s-1 for palmitoyl-CoA (recombinant wild-type enzyme, pH 7.5, 25°C) [Sphingomonas paucimobilis]
Function: malfunction (mutations in both subunits hLCB1 (e.g., C133W and C133Y) and hLCB2a (e.g., V359M, G382V, and I504F) are identified in patients with hereditary sensory and autonomic neuropathy type I (HSAN1), an inherited disorder that affects sensory and autonomic neurons. These mutations result in substrate promiscuity, leading to formation of neurotoxic deoxysphingolipids found in affected individuals. Structure homology modeling to understand the impact of the hLCB2a mutations on the mechanism of the enzyme using the structure data from the Sphingomonas paucimobilis enzyme) [Homo sapiens]; metabolism (the enzyme catalyses the first step of de novo sphingolipid biosynthesis) [Sphingomonas paucimobilis, Homo sapiens]; structure modeling [Sphingomonas paucimobilis]
Localisation: membrane (membrane-bound enzyme) [Homo sapiens]; microsome [Homo sapiens]
Variants: C133W (naturally occuring mutation in subunit LCB1 involved in hereditary sensory and autonomic neuropathy type I disease, the mutant shows reduced activity compared tot he wild-type enzyme) [Homo sapiens]; C133Y (naturally occuring mutation in subunit LCB1 involved in hereditary sensory and autonomic neuropathy type I disease, the mutant shows reduced activity compared tot he wild-type enzyme) [Homo sapiens]; G268V (site-directed mutagenesis, the mutation perturbs the pyridoxal 5'-phosphate cofactor binding and reduces the affinity for both substrates, inactive mutant, the protein is expressed in a completely insoluble form, structure homology modeling of the mutant enzyme using the Sp SPT PLP-L-serine external aldimine structure, PDB ID 2W8J) [Sphingomonas paucimobilis]; G382V (naturally occuring mutation in subunit LCB2a involved in hereditary sensory and autonomic neuropathy type I disease, the activity of mutant G382V is barely detectable above background) [Homo sapiens]; G385F (site-directed mutagenesis, the mutation perturbs the pyridoxal 5'-phosphate cofactor binding, reduces the affinity for both substrates, decreases the enzyme activity, soluble protein) [Sphingomonas paucimobilis]; I504F (naturally occuring mutation in subunit LCB2a involved in hereditary sensory and autonomic neuropathy type I disease, the mutant shows reduced activity compared tot he wild-type enzyme) [Homo sapiens]; an enzyme knockout strain, which completely lacks SPT activity, is not viable unless supplemented with a long chain base or a competent, active SPT complex. Coexpression of each of the three subunit hLCB2a mutants, V359M, G382V, and I504F, along with subunit hLCB1 results in low activity, with G382V barely detectable above background. When small subunit ssSPTb is expressed, heterodimers containing the G382V and I504F mutant hLCB2a subunits are activated to the same extent as wild-type heterodimers, but heterodimers containing the V359Mmutant subunit are less well activated [Homo sapiens]; V246M (site-directed mutagenesis, the mutation perturbs the pyridoxal 5'-phosphate cofactor binding, reduces the affinity for both substrates, decreases the enzyme activity, soluble protein) [Sphingomonas paucimobilis]; V359M (naturally occuring mutation in subunit LCB2a involved in hereditary sensory and autonomic neuropathy type I disease, the mutant shows reduced activity compared tot he wild-type enzyme) [Homo sapiens]
Subunits: heterodimer (the membrane-bound heterodimer composed of two subunits hLCB1 and hLCB2a/b) [Sphingomonas paucimobilis]; heterodimer (the membrane-bound heterodimer composed of two subunits hLCB1 and hLCB2a/b. The hLCB1 and hLCB2 subunits display relatively high sequence homology to each other, but only the hLCB2a subunit contains key catalytic residues including the lysine that binds pyridoxal 5'-phosphate. Subunit hLCB1 lacks these residues but contains other residues involved in catalysis,the hLCB1/hLCB2a heterodimer has a single active site) [Homo sapiens]
Molecular weight: 90000 Da (about, recombinant wild-type enzyme and mutants V246M and G385F, gel filtration) [Sphingomonas paucimobilis]
pH optimum: 7.5 (assay at) [Sphingomonas paucimobilis, Homo sapiens]
Temperature optimum: 25 °C (assay at) [Sphingomonas paucimobilis, Homo sapiens]
Cloning: recombinant expression of His-tagged wild-type and mutant enzymes in Escherichia coli strain BL21(DE3) [Sphingomonas paucimobilis]; recombinant expression of subunit LCB2a mutants in HEK293 cells, recombinant His-tagged enzyme expression in Escherichia coli strain BL21(DE3). Recombinant expression of wild-type hLCB1/hLCB2a subunits in Saccharomyces cerevisiae microsomes in the absence of either small subunit, the enzyme shows very low activity. Coexpression of each of the three subunit hLCB2a mutants, V359M, G382V, and I504F, along with subunit hLCB1 results in low activity, with G382V barely detectable above background [Homo sapiens]
Purification: recombinant His-tagged enzyme from Escherichia coli strain BL21(DE3) by nickel affinity chromatography [Homo sapiens]; recombinant His-tagged wild-type and enzyme and mutants V246M and G385F from Escherichia coli strain BL21(DE3) by nickel affinity chromatography [Sphingomonas paucimobilis]
Names used: serine palmitoyltransferase [Sphingomonas paucimobilis, Homo sapiens]; SPT [Sphingomonas paucimobilis, Homo sapiens]